nilutamide
organism not stated, Comparative Toxicogenomics Database, MeSH C021277

Interactions in context:
- nilutamide binds to and results in decreased activity of AR protein (PMID 21128595)
- nilutamide inhibits the reaction [Dihydrotestosterone promotes the reaction [AR protein binds to AR protein]] (PMID 22172556)
- nilutamide inhibits the reaction [[Dihydrotestosterone promotes the reaction [AR protein binds to AR protein]] which results in increased activity of AR protein] (PMID 22172556)
- nilutamide inhibits the reaction [Dihydrotestosterone results in increased activity of AR protein] (PMID 22172556)
